# Drd1 (dopamine receptor D1)

Organism: Rattus norvegicus
Source: PhosphoSitePlus regulatory sites

Modified sites with a known effect (7):
- S256 phosphorylation: NPVECAQsESSFKMS | domain 7tm_1 | function: receptor desensitization, altered | PMID 14660631
- S258 phosphorylation: VECAQSEsSFKMSFK | domain 7tm_1 | function: receptor desensitization, altered | PMID 14660631
- S259 phosphorylation: ECAQSESsFKMSFKR | domain 7tm_1 | function: receptor desensitization, altered | PMID 14660631
- T268 phosphorylation: KMSFKREtKVLKTLS | domain 7tm_1 | function: intracellular localization | PMID 11901220
- S421 phosphorylation: EKLSPALsVILDYDT | function: intracellular localization; enzymatic activity, induced | process: signaling pathway regulation | note: induced ERK1/2 activation;  inhibition of phosphorylation leads to induce locomotor hyperactivity | PMID 24362306
- T428 phosphorylation: SVILDYDtDVSLEKI | function: receptor desensitization, altered; intracellular localization | PMID 16338988
- S431 phosphorylation: LDYDTDVsLEKIQPV | function: receptor desensitization, altered; intracellular localization | PMID 16338988

Protein type: GPCR, family 1; Membrane protein, integral; Membrane protein, multi-pass; Receptor, GPCR
UniProt: P18901
